class a rhodopsin peptide urotensin
Organism: Homo sapiens
Source: GPCRdb, functional category of intercellular communication
Parent category: receptor

Members (1):
1. UTS2R